A KEGG ortholog group

Functional classification:
  KEGG Orthology (KO) > Not Included in Pathway or Brite > Unclassified: metabolism > Enzymes with EC numbers
  Enzymes > 3. Hydrolases > 3.6  Acting on acid anhydrides > 3.6.1  In phosphorus-containing anhydrides > 3.6.1.42  this ortholog

This ortholog is guanosine-diphosphatase.
KEGG ortholog K01526
EC: 3.6.1.42

Genes in model organisms:
  Saccharomyces cerevisiae (budding yeast): GDA1
  Schizosaccharomyces pombe (fission yeast): gda1

Cross-references:
  GO: 0004382

References:
  Abeijon C et al. Guanosine diphosphatase is required for protein and sphingolipid glycosylation in the Golgi lumen of Saccharomyces cerevisiae. J Cell Biol 122:307-23 (1993) PMID:8391537
